Levallorphan Action Pathway (SMP0000683, PW000660)

Organism: Homo sapiens
Category: Metabolite Pathway / Drug Action

Description
Levallorphan (also known as Lorfan and Naloxifan) is a type of medication that can be used for treating drug overdoses and respirotry depression. Levallorphan can bind to mu-type opioid receptor and kappa-type opioid receptor on neuron of central nerves system (CNS). Effects of opioids such as respiratory depression, hypotension and sedation can be prevented or reversed by levallorphan. Levallorphan can also be used for treating pentazocine which is a type of psychotomimetic and dysphoric effects of agonist-antagonists.

Reactions
1. Transport: Potassium [Cytoplasm] => Potassium [Extracellular Space]; transporter: Nicotinic Acetylcholine Receptor (CHRNB2, CHRNA4), Voltage Gated Potassium Channel (KCND2, KCNIP2)
2. Transport: Sodium [Extracellular Space] => Sodium [Cytoplasm]; transporter: Sodium channel (SCN10A, SCN1B), Nicotinic Acetylcholine Receptor (CHRNB2, CHRNA4)
3. Transport: Calcium [Extracellular Space] => Calcium [Cytoplasm]; transporter: L type Calcium channel (CACNA2D2, CACNB1, CACNA1A), Nicotinic Acetylcholine Receptor (CHRNB2, CHRNA4), Glutamate receptor ionotropic (GRIN3A, GRIN2A, GRIN1)
4. Transport: Norepinephrine => Norepinephrine [Extracellular Space]
5. Transport: Sodium [Extracellular Space] + Norepinephrine [Extracellular Space] => Norepinephrine + Sodium; transporter: Sodium-dependent noradrenaline transporter (SLC6A2)
6. Transport: Serotonin => Serotonin [Extracellular Space]
7. Transport: Sodium [Extracellular Space] + Serotonin [Extracellular Space] => Serotonin + Sodium; transporter: Sodium-dependent serotonin transporter (SLC6A4)
8. Transport: Sodium [Extracellular Space] + Dopamine [Extracellular Space] => Dopamine + Sodium; transporter: Sodium-dependent dopamine transporter (SLC6A3)
9. Transport: Dopamine => Dopamine [Extracellular Space]
10. Adenosine triphosphate [Neuron, Cytoplasm] + Water [Neuron, Cytoplasm] + 3 Sodium [Neuron, Cytoplasm] + 2 Potassium [Neuron, Extracellular Space] => Adenosine diphosphate [Neuron, Cytoplasm] + Phosphate [Neuron, Cytoplasm] + 3 Sodium [Neuron, Extracellular Space] + 2 Potassium [Neuron, Cytoplasm]; catalysed by Sodium/potassium ATPase (ATP1A3, ATP1A2, FXYD2, ATP1B3, ATP1A4, ATP1B2, ATP1B1, ATP1A1) in Cell Membrane; EC 3.6.3.9
11. Pro-opiomelanocortin (POMC) => Beta-endorphin (POMC); catalysed by Neuroendocrine convertase 2 (PCSK2); EC 3.4.21.94
12. Transport: Beta-endorphin (POMC) => Beta-endorphin (POMC) [Extracellular Space]

Regulation
Activation (+): Norepinephrine activation of Alpha-1A adrenergic receptor; Alpha-1A adrenergic receptor (ADRA1A) [Cell Membrane]; Norepinephrine [Extracellular Space]
Activation (+): Dopamine activation of dopamine receptor; Dopamine [Extracellular Space]; D(1A) dopamine receptor (DRD1) [Cell Membrane]
Activation (+): Beta-Endorphin activation of Mu-Type Receptor; Beta-endorphin (POMC) [Extracellular Space]; Mu-type opioid receptor (OPRM1) [Cell Membrane]
Activation (+): Serotonin activate of 5-hydroxytryptamine receptor 1A; 5-hydroxytryptamine receptor 1A (HTR1A) [Cell Membrane]; Serotonin [Extracellular Space]
Inhibition (-): Levallorphan; Mu-type opioid receptor (OPRM1); Levallorphan inhibition of Mu-type opioid receptor

Linked pathways
Levallorphan inhibition of Mu-type opioid receptor; Beta-Endorphin activation of Mu-Type Receptor; Serotonin activate of 5-hydroxytryptamine receptor 1A; Norepinephrine activation of Alpha-1A adrenergic receptor; Dopamine activation of dopamine receptor

Proteins
Sodium/potassium-transporting ATPase subunit alpha-3 (ATP1A3, P13637); Alpha-1A adrenergic receptor (ADRA1A, P35348); Glutamate [NMDA] receptor subunit 3A (GRIN3A, Q8TCU5); Sodium channel subunit beta-1 (SCN1B, Q07699); ATPase, (Na+)/K+ transporting, beta 4 polypeptide (B7ZKV8); Beta-endorphin (POMC, P01203); Sodium channel protein type 10 subunit alpha (SCN10A, Q9Y5Y9); Sodium/potassium-transporting ATPase subunit gamma (FXYD2, P54710); Sodium/potassium-transporting ATPase subunit beta-3 (ATP1B3, P54709); Sodium-dependent noradrenaline transporter (SLC6A2, P23975); Neuroendocrine convertase 2 (PCSK2, P16519); Neuronal acetylcholine receptor subunit alpha-4 (CHRNA4, P43681); Pro-opiomelanocortin (POMC, P01189); D(1A) dopamine receptor (DRD1, P21728); Neuronal acetylcholine receptor subunit beta-2 (CHRNB2, P17787); Sodium-dependent serotonin transporter (SLC6A4, P31645); Sodium/potassium-transporting ATPase subunit beta-1 (ATP1B1, P05026); Sodium/potassium-transporting ATPase subunit beta-2 (ATP1B2, P14415); Sodium/potassium-transporting ATPase subunit alpha-4 (ATP1A4, Q13733); Sodium/potassium-transporting ATPase subunit alpha-1 (ATP1A1, P05023); Voltage-dependent calcium channel subunit alpha-2/delta-2 (CACNA2D2, Q9NY47); Sodium-dependent dopamine transporter (SLC6A3, Q01959); Voltage-dependent P/Q-type calcium channel subunit alpha-1A (CACNA1A, O00555); Mu-type opioid receptor (OPRM1, P35372); Glutamate [NMDA] receptor subunit zeta-1 (GRIN1, Q05586); 5-hydroxytryptamine receptor 1A (HTR1A, P08908); Voltage-dependent L-type calcium channel subunit beta-1 (CACNB1, Q02641); Kv channel-interacting protein 2 (KCNIP2, Q9NS61); Glutamate [NMDA] receptor subunit epsilon-1 (GRIN2A, Q12879); Potassium voltage-gated channel subfamily D member 2 (KCND2, Q9NZV8); Sodium/potassium-transporting ATPase subunit alpha-2 (ATP1A2, P50993)

Metabolites
Adenosine diphosphate; Adenosine triphosphate; Calcium; Dopamine; Levallorphan; Norepinephrine; Phosphate; Potassium; Serotonin; Sodium; Water

References
PMID 2841104, PMID 7905839, PMID 7957926, PMID 7891175, PMID 11176968, PMID 10049321, PMID 8898206, PMID 1385409, PMID 1309651, PMID 7916667, PMID 9880589, PMID 10766861, PMID 10762351, PMID 9839820, PMID 16641997, PMID 21248752, PMID 7851891, PMID 19710327